Status Dysraphicus
Organism: Homo sapiens
Source: DisGeNet, disease

Members (12):
1. CCL2, CFL1, CHKA, FGFR2, MTHFR, PAX3, PCMT1, PCYT1A, PDGFRA, PON1, TXN2, VANGL2